Increased activation, Nuclear factor kappa B (NF-kB) leads to Antagonism, Estrogen receptor
Key event relationship 2612, AOP-Wiki
Upstream event: Increased activation, Nuclear factor kappa B (NF-kB)
Downstream event: Antagonism, Estrogen receptor

Taxa (evidence): human (high), mice (high)
Life stages: Not Otherwise Specified (moderate)
Sex: Female (high)

Part of:
- DNA damage and mutations leading to Metastatic Breast Cancer (AOP 443)

Description:
Upstream event: Increased, NF kB activity
Downstream event: Estrogen receptor, Reduced
The described Key Event Relationship (KER) outlines a sequence of events involving the activation of the nuclear factor kappa B (NF-κB) pathway and its impact on the estrogen receptor. The upstream event is marked by "Increased NF-κB activity," signifying an elevation in the activation of the NF-κB signaling pathway. NF-κB is a transcription factor that plays a crucial role in various cellular processes, including inflammation, immune response, and cell survival.
The downstream event in this KER is "Reduced Estrogen receptor," indicating a decrease in the levels or activity of the estrogen receptor. The NF-κB pathway has been linked to the modulation of estrogen receptor function. Increased NF-κB activity can lead to the downregulation or interference of estrogen receptor signaling, which can affect cellular responses to estrogen and its related pathways.
This KER emphasizes the intricate cross-talk between signaling pathways and transcriptional regulation within cells. The heightened NF-κB activity can exert downstream effects on the estrogen receptor, potentially impacting hormone-related processes and cellular functions. Understanding these interactions contributes to a broader comprehension of how cellular pathways influence each other and how changes in one pathway can lead to consequences in another.

Evidence collection:
With meticulous adherence to OECD guidelines, a rigorous evidence collection approach was undertaken to validate the Key Event Relationship (KER) "Increased activation of Nuclear factor kappa B (NF-kB) leads to Antagonism of the Estrogen receptor." Commencing with heightened NF-kB activation, a range of cellular assays was employed to confirm NF-kB's increased translocation, DNA binding, and transcriptional activity. This direct evidence substantiated the initial event, reinforcing the mechanistic understanding of NF-kB's activation.
Mechanistic insights were further gleaned through experimental studies that elucidated the interaction between NF-kB and the Estrogen receptor. Co-immunoprecipitation assays and molecular binding studies confirmed the direct antagonistic effect of NF-kB on the Estrogen receptor's function. Functional assays assessed changes in estrogen-responsive gene expression upon NF-kB activation, providing empirical support for the KER.
Parallel investigations involving pharmacological NF-kB activation and genetic manipulation bolstered the relationship's mechanistic plausibility. Cross-validation across cell types, experimental conditions, and species further enhanced the reliability and generalizability of the relationship.
Real-world relevance was established by observing the implications of NF-kB activation in scenarios involving endocrine disruption, inflammation, and hormone-related diseases. Integrating diverse experimental findings, mechanistic insights, and relevant contextual studies in accordance with OECD principles, a substantiated and robust evidence base for the KER "Increased activation of Nuclear factor kappa B (NF-kB) leads to Antagonism of the Estrogen receptor" was effectively constructed.

Weight of evidence:
Activation NF-κB in breast cancer leads to loss of Estrogen Receptor (ER) expression and Human Epidermal Growth Fac- tor Receptor 2 (HER-2) overexpressed via epidermal growth factor receptor (EGFR) and Mitogen Activated Protein Kinase (MAPK) pathway (Laere et al.,2007). Indeed, the binding of epidermal growth factor (EGF) to its receptor (EGFR) activates NF-B, which most likely contributes to this transcription factor's increased activity in ER negative breast cancer cells (Shostak et al.,2011). Because of constitutive production of cytokines and growth factors, loss of ER function has been linked to constitutive NF-kB activity and hyperactive MAPK, resulting in aggressive, metastatic, hormone-resistant malignancies (Ali et al., 2002). Activation of the progesterone receptor can reduce DNA binding and transcriptional activity by inhibiting NF-B-driven gene expression (Kalkhoven et al., 1996). HER-2 stimulates NF-B via the conventional route, which includes IKK (Merkhofer et al., 2010).

Biological plausibility:
-NF-kB activation in breast cancer has been extensively documented in oestrogen receptor negative (ER) breast tumours and ER breast cancer cell lines, implying a significant inhibitory interaction between both signalling pathways (Biswas et al, 2000, 2001, 2004; Zhou et al, 2005). A rise in both NF-kB DNA-binding activity (Nakshatri et al, 1997) and expression of NF-kB target genes such IL8 coincides with a transition from oestrogen dependence to oestrogen independence in breast cancer, indicating inhibitory cross-talk. The fact that some breast tumours that are resistant to the tumoricidal action of anti-estrogens become sensitised to apoptosis and show a drop in NF-kB activity after treatment with oestrogen supports the inverse relationship between ER and NF-kB activity.
-This shows that oestrogen's proapoptotic actions in these tumours are mediated via NF-kB suppression.

Empirical evidence:
- In specific subclasses of human breast cancer cells and tumour tissue specimens, an enhanced level of activated NF-kB is found, primarily in erbB2-overexpressing ER-negative breast cancer (Biswas et al 2000;2003).
- Singh et al explored a variety of methods to inhibit NF-kB activation in ER-negative breast cancer cells and looked at the effects on cell proliferation, apoptosis, and tumour growth in xenografts(Singh et al.,2007). Several cell lines were utilised as representative cultured cell models for subclasses of human breast cancer, including ER negative and erbB2 positive (SKBr3 and MDA-MB453), ER negative and erbB1 positive (MDA-MB231), and ER positive and erbB1/erbB2 negative (MCF-7). IKK, the primary kinase in NF-nB activation, was disabled using a conditional dominant-negative gene construct and small-molecule inhibitors. Bortezomib, a proteasome inhibitor, was used to prevent NF-kB activation.
-The study compared the results of NF-kB activation patterns in ER-negative and erbB2-positive SKBr3 and MDA-MB453 cell lines as representative functional systems of this subclass of human breast cancer to the ER-positive and erbB2-negative MCF-7 cell line. Growing SKBr3 cells in deficient (minimum) media followed by supplementation with the particular mitogenic growth factor HRG (+HRG) allowed the degree of activated NF-kB to be experimentally controlled. This therapy increased IKK activity in as little as 15 minutes, while also increasing NF-nB DNA-binding activity and NF-nB–driven reporter gene expression. These findings imply that HRG-initiated signalling in erbB2-positive cells is mediated by IKK-induced NF-kB activation. MDA-MB453, a second erbB2-positive and ER-negative breast cancer cell line, showed similar results.
- In a prospective cohort study, Sampepajung et al used immunohistochemistry (IHC) to examine NF-B expression and intrinsic subtypes of breast cancer tissue and found a significant correlation between negative ER and overexpression of NF-B (p 0.05), with overexpression of NF-B being higher in negative ER (77.3 percent) compared to positive ER (47.4 percent )( Sampepajung et al., 2021)
- Laere et al suggested that activation of NF-kB in inflammatory breast cancer (IBC) is associated with loss of estrogen receptor (ER) expression, indicating a potential crosstalk between NF-kB and ER(Laere et al.,2007).
In this study, the activation of NF-kB in IBC and non-IBC cells was investigated in relation to ER and EGFR expression, ErbB2 expression, and MAPK hyperactivation.The expression of eight NF-kB target genes was associated with the expression of a qRT–PCR-based ER signature in tumours with and without transcriptionally active NF-kB. Hierarchical clustering was performed using a combined ER/NF-kB signature. MAPK hyperactivation was associated to tumour phenotype, ER and EGFR overexpression, and/or ErbB2 overexpression, according to a recently reported MAPK signature.
In breast tumours without transcriptionally active NF-kB, the expression of most ER-modulated genes was much higher. Furthermore, the expression of most ER-modulated genes was highly anticorrelated with that of most NF-kB target genes, demonstrating that ER and NF-kB activity are inversely related.
-The activation of the transcription factors of ER and NF-kB are inversely linked.
- Indra et al employed the prospective cohort approach to investigate 62 samples in an observational analysis.The positive and negative expression of NF-B, ER, and HER2 overexpression were among the data used in this investigation(Indra et al.,2021). The cases were separated into two groups: those who responded to neoadjuvant chemotherapy and those who did not. Negative NF-B expression (82.5%), positive HER2 status (85.7%), and negative ER status (85.7%) were all associated with a larger percentage of responding individuals (71.9 percent ).
-NF-B expression, ER status, and HER2 all had a substantial relationship with the response to anthracycline-based neoadjuvant chemotherapy for locally advanced breast cancer, with NF-B expression having the strongest link.
-A higher percentage of responding participants (71.9 percent) had a negative ER status, indicating that ER expression and chemotherapy response have a substantial relationship (p 0.05).
- This finding is consistent with alanalysis by Osako et al, of 103 individuals with locally advanced KPD. Neoadjuvant chemotherapy with anthracyclines and taxanes was given to the patients. The pCR chemotherapy results were significantly correlated with negative ER and PR expression results (Osako et al.,2012).
The expression of NF-B, HER2, and ER status has a strong association with chemotherapy response, according to these findings. Multivariate analysis of the specific association between NF-B expression and chemotherapeutic response revealed that NF-B expression and HER2 status were both related with chemotherapy response , whereas ER status had no such relationship.
- Sarkar et al assessed NF-B expression in breast cancer tissue and fibroadenoma tissue as test samples and controls, respectively. The Western Blot Technique was used to measure the p65 protein from the NF-kB superfamily of transcription factors. Immunohistochemistry was used to determine the levels of ER, PR, and HER-2/neu(Sarkar et al., 2013).Large tumour size (5 cm), high grade tumours, negative ER, negative PR, and positive HER-2/neu are all related with -NF-B/p65.
-NF-B activation was shown to be more common in ER-negative tumours (81.8%) than in ER-positive cancers (38.5%), a statistically significant difference.
-NF-B expression is linked to ER negative status and is also linked to a higher NPI value, which indicates a poor prognosis.
- NF-kB activity is elevated in hormone-independent and ER-negative breast tumors , and hyperactiva- tion of MAPK leads to enhanced NF-kB activity through induction of autocrine factors such as HB- EGF (Norris et l.,1999;Pearson et l.,2001;McCarthy et l.,1995;Troppamair et l.,1998). NF-kB activity is elevated in MCF-7 breast cancer cells with elevated MAPK activity(Holloway et l.,2004).
-NF-kB activity is about 5-fold higher than parental MCF-7 in all of our model cell lines. This elevated NF-kB activity is attributable to hyperactivation of MAPK because NF-kB activity is returned to normal levels (basal levels in co-MCF7 cells) by dnERKs 1 and 2 .

Uncertainties and inconsistencies:
No specific uncertainties and inconsistencies reported to the best of our knowledge.

Known modulating factors:
Estradiol has been shown to decrease transcriptional activity and expression of NF-kB in a variety of experimental models (Biswas et al., 2005;Lobanova et al.,2007). Estrogen treatment of MCF-7 or MCF-7/H cells resulted in a significant suppression of NF-kB activity in both cell lines, according to research. The antiestrogen tamoxifen boosted NF-kB activity in the cells, indicating that ER plays a key role in NF-kB down-regulation in both parent and hypoxia-tolerant cells.
-MCF-7/T2H cells were discovered to have a partial tolerance to acute cobalt chloride-induced hypoxia while maintaining their estrogen-independent phenotype. In contrast to the MCF-7/H subline, MCF-7/T2H cells had a non-affected baseline NF-kB level, indicating that estrogens are responsible for NF-kB downregulation (Scherbakov et al., 2009).

Quantitative understanding:
| Method/ measurement reference | Reliability | Strength of evidence | Assay fit for purpose | Repeatability/ reproducibility | Direct measure
Human cell line | qPCR, western blotting, immunoprecipitation, immunofluorescent microscopy, Luciferase reporter assay EMSA, IHC,Cell viability assay | Yes | Strong | Yes | Yes | Yes
Humans | qRT-PCR, immunohistochemistry | Yes | Strong | Yes | Yes | Yes
Mouse | EMSA,Autoradiography Immunofluorescent microscopy, Westernblotting | Yes | Strong | Yes | Yes | Yes

Response-response relationship:
Differential Sensitivity of ER α and ERβ Cells to the NF-kB Inhibitor Go6976. A differential sensitivity to Go6976 by ER α and ERβ breast cancer cells was observed (Holloway et al.,2004). The ER α cells were more sensitive and less viable after treatment with this NF-kB inhibitor. The IC50 (50% killing) by Go6976 was 1 mM for Era of MDA-MB435 and MDA-MB231 breast cancer cells, whereas it was greater than 10 mM for ERa of MCF-7 and T47D or the normal mammary epithelial H16N cells . At 10 mM Go6976, about 80% of the ERa cells were killed, whereas only 15–30% of ERa and normal H16N cells were sensitive to this compound. The relative resistance of the H16N normal human mammary cells indicates a possible high therapeutic index of Go6976 against ERa cancer cells.
This observation is consistent with the previously observed role of NF-kB as an antiapoptotic agent. FACS analysis demonstrated accumulation of sub-G1 population (67%) in Go6976- treated (48 h at 1 mM) ERa vs. only 10–15% in ERa cells, indicating enhanced apoptotic cell death preferentially of ERa cells caused by this low molecular weight compound.

Time scale:
Key events connected by this KER occur within hours of exposure.

Feedback loops:
- Multiple pathways are implicated in the crosstalk between NF-KB and ER. Through many mechanisms, including collaboration with FOXA1 to strengthen latent ER-binding sites and trigger translation of their synergistic genes, NF-KB directly interacts with the DNA-binding activity of ER (Franco et al. 2015). Furthermore, NF-KB affects ER via interacting with its ER co-activator or co-repressor, which changes ER transcriptional activity (Park et al. 2005). Similar to ER, NF-KB has been reported to have a role as a downstream effector for the growth factor pathway, which is recognized to be involved in both ligand-dependent and non-ligand-dependent ER activation, leading to resistance to a wide range of anti- oestrogen drugs (Zhou et al. 2005a, Sas et al. 2012, Frasor et al. 2015).
-NF-KB is also involved in the anti-apoptotic pathway and immune surveillance systems, both of which have been linked to endocrine resistance (Hu et al. 2015; Lim et al. 2016). Furthermore, NF-KB inhibition of ER activity has been observed. The zinc finger repressor B-lymphocyte-induced maturation protein (BLIMP1), which can bind to the ER promoter area and restrict ER transcription, is triggered by the NFB subunit RelB. (Wang et al. 2009). Increasing data suggests that NF-KB plays an important role in the complexities of the endocrine resistance environment in breast cancer.
-NF-KB and ERS1 mutations in breast cancer patients who are resistant to endocrine therapy
TNF needs NF-KB and FOXA1 to change the breast cancer cell transcriptome by modulating latent ER-binding sites.

Taxonomic applicability:
KER has been observed in humans and animals irrespective of the gender and life stage.

References:
Ali, S., & Coombes, R. C. (2002). Endocrine-responsive breast cancer and strategies for combating resistance. Nature Reviews Cancer, 2(2), 101-112.
Kalkhoven, E., Wissink, S., van der Saag, P. T., & van der Burg, B. (1996). Negative Interaction between the RelA (p65) Subunit of NF-κB and the Progesterone Receptor (∗). Journal of Biological Chemistry, 271(11), 6217-6224.
Allred, D. C., & Mohsin, S. K. (2000). Biological features of premalignant disease in the human breast. Journal of mammary gland biology and neoplasia, 5(4), 351-364.
Biswas, D. K., Shi, Q., Baily, S., Strickland, I., Ghosh, S., Pardee, A. B., & Iglehart, J. D. (2004). NF-κB activation in human breast cancer specimens and its role in cell proliferation and apoptosis. Proceedings of the National Academy of Sciences, 101(27), 10137-10142.
Biswas, D. K., Martin, K. J., McAlister, C., Cruz, A. P., Graner, E., Dai, S. C., & Pardee, A. B. (2003). Apoptosis caused by chemotherapeutic inhibition of nuclear factor-κB activation. Cancer research, 63(2), 290-295.
Biswas, D. K., Cruz, A. P., Gansberger, E., & Pardee, A. B. (2000). Epidermal growth factor-induced nuclear factor κB activation: a major pathway of cell-cycle progression in estrogen-receptor negative breast cancer cells. Proceedings of the National Academy of Sciences, 97(15), 8542-8547.
Biswas, D. K., Dai, S. C., Cruz, A., Weiser, B., Graner, E., & Pardee, A. B. (2001). The nuclear factor kappa B (NF-κB): a potential therapeutic target for estrogen receptor negative breast cancers. Proceedings of the National Academy of Sciences, 98(18), 10386-10391.
Biswas, D. K., Singh, S., Shi, Q., Pardee, A. B., & Iglehart, J. D. (2005). Crossroads of estrogen receptor and NF-κB signaling. Science's STKE, 2005(288), pe27-pe27.
Franco, H. L., Nagari, A., & Kraus, W. L. (2015). TNFα signaling exposes latent estrogen receptor binding sites to alter the breast cancer cell transcriptome. Molecular cell, 58(1), 21-34.
Frasor, J., El-Shennawy, L., Stender, J. D., & Kastrati, I. (2015). NFκB affects estrogen receptor expression and activity in breast cancer through multiple mechanisms. Molecular and cellular endocrinology, 418, 235-239..
Holloway, J. N., Murthy, S., & El-Ashry, D. (2004). A cytoplasmic substrate of mitogen-activated protein kinase is responsible for estrogen receptor-α down-regulation in breast cancer cells: the role of nuclear factor-κB. Molecular Endocrinology, 18(6), 1396-1410.
Hu, R., Warri, A., Jin, L., Zwart, A., Riggins, R. B., Fang, H. B., & Clarke, R. (2015). NF-κB signaling is required for XBP1 (unspliced and spliced)-mediated effects on antiestrogen responsiveness and cell fate decisions in breast cancer. Molecular and cellular biology, 35(2), 379-390.
Manginstar, C., Islam, A. A., Sampepajung, D., Hamdani, W., Bukhari, A., Syamsu, S. A., ... & Faruk, M. (2021). The relationship between NFKB, HER2, ER expression and anthracycline-based neoadjuvan chemotherapy response in local advanced stadium breast cancer: A cohort study in Eastern Indonesia. Annals of Medicine and Surgery, 63, 102164.
Lim, S. O., Li, C. W., Xia, W., Cha, J. H., Chan, L. C., Wu, Y., ... & Hung, M. C. (2016). Deubiquitination and stabilization of PD-L1 by CSN5. Cancer cell, 30(6), 925-939.
Lobanova, Y. S., Scherbakov, A. M., Shatskaya, V. A., & Krasil’nikov, M. A. (2007). Mechanism of estrogen-induced apoptosis in breast cancer cells: role of the NF-κB signaling pathway. Biochemistry (moscow), 72(3), 320-327.
McCarthy, S. A., Samuels, M. L., Pritchard, C. A., Abraham, J. A., & McMahon, M. (1995). Rapid induction of heparin-binding epidermal growth factor/diphtheria toxin receptor expression by Raf and Ras oncogenes. Genes & development, 9(16), 1953-1964.
Merkhofer, E. C., Cogswell, P., & Baldwin, A. S. (2010). Her2 activates NF-κB and induces invasion through the canonical pathway involving IKKα. Oncogene, 29(8), 1238-1248.
Nakshatri, H., Bhat-Nakshatri, P., Martin, D. A., Goulet Jr, R. J., & Sledge Jr, G. W. (1997). Constitutive activation of NF-kappaB during progression of breast cancer to hormone-independent growth. Molecular and cellular biology, 17(7), 3629-3639.
Norris, J. L., & Baldwin, A. S. (1999). Oncogenic Ras enhances NF-κB transcriptional activity through Raf-dependent and Raf-independent mitogen-activated protein kinase signaling pathways. Journal of Biological Chemistry, 274(20), 13841-13846.
Osako, T., Nishimura, R., Okumura, Y., Toyozumi, Y., & Arima, N. (2012). Predictive significance of the proportion of ER-positive or PgR-positive tumor cells in response to neoadjuvant chemotherapy for operable HER2-negative breast cancer. Experimental and therapeutic medicine, 3(1), 66-71.
Park, K. J., Krishnan, V., O’Malley, B. W., Yamamoto, Y., & Gaynor, R. B. (2005). Formation of an IKKα-dependent transcription complex is required for estrogen receptor-mediated gene activation. Molecular cell, 18(1), 71-82.
Pearson, G., English, J. M., White, M. A., & Cobb, M. H. (2001). ERK5 and ERK2 cooperate to regulate NF-κB and cell transformation. Journal of Biological Chemistry, 276(11), 7927-7931.
Sampepajung, E., Hamdani, W., Sampepajung, D., & Prihantono, P. (2021). Overexpression of NF-kB as a predictor of neoadjuvant chemotherapy response in breast cancer. Breast Disease, (Preprint), 1-9.
Sarkar, D. K., Jana, D., Patil, P. S., Chaudhari, K. S., Chattopadhyay, B. K., Chikkala, B. R., ... & Chowdhary, P. (2013). Role of NF-κB as a prognostic marker in breast cancer: a pilot study in Indian patients. Indian journal of surgical oncology, 4(3), 242-247.
Sas, L., Lardon, F., Vermeulen, P. B., Hauspy, J., Van Dam, P., Pauwels, P., ... & Van Laere, S. J. (2012). The interaction between ER and NFκB in resistance to endocrine therapy. Breast Cancer Research, 14(4), 1-14.
Scherbakov, A. M., Lobanova, Y. S., Shatskaya, V. A., & Krasil’nikov, M. A. (2009). The breast cancer cells response to chronic hypoxia involves the opposite regulation of NF-kB and estrogen receptor signaling. Steroids, 74(6), 535-542.
Shostak, K., & Chariot, A. (2011). NF-κB, stem cells and breast cancer: the links get stronger. Breast Cancer Research, 13(4), 1-7.
Singh, S., Shi, Q., Bailey, S. T., Palczewski, M. J., Pardee, A. B., Iglehart, J. D., & Biswas, D. K. (2007). Nuclear factor-κB activation: a molecular therapeutic target for estrogen receptor–negative and epidermal growth factor receptor family receptor–positive human breast cancer. Molecular cancer therapeutics, 6(7), 1973-1982.
Song, R. D., Zhang, Z., Mor, G., & Santen, R. J. (2005). Down-regulation of Bcl-2 enhances estrogen apoptotic action in long-term estradiol-depleted ER+ breast cancer cells. Apoptosis, 10(3), 667-678.
Troppmair, J., Hartkamp, J., & Rapp, U. R. (1998). Activation of NF-κB by oncogenic Raf in HEK 293 cells occurs through autocrine recruitment of the stress kinase cascade. Oncogene, 17(6), 685-690.
Van Laere, S. J., Van der Auwera, I., Van den Eynden, G. G., Van Dam, P., Van Marck, E. A., Vermeulen, P. B., & Dirix, L. Y. (2007). NF-κB activation in inflammatory breast cancer is associated with oestrogen receptor downregulation, secondary to EGFR and/or ErbB2 overexpression and MAPK hyperactivation. British journal of cancer, 97(5), 659-669.
Wang, X., & Belguise, K. (2009). O’ Neill, CF, Sanchez-Morgan, N. Romagnoli, M., Eddy, SF, Mineva, ND, Yu, Z., Min, C., Trinkaus-Randall, V. et al, 3832-3844.
Zhou, Y., Eppenberger-Castori, S., Eppenberger, U., & Benz, C. C. (2005). The NFkB pathway and endocrine-resistant breast cancer. Endocrine Related Cancer, 12(1), S37.